Equation: keto-L-sorbose(out) + N(pros)-phospho-L-histidyl-[protein] = L-sorbose 1-phosphate(in) + L-histidyl-[protein]
Participants:
- keto-L-sorbose (outside): CHEBI:13172; formula C6H12O6, charge 0; SMILES O=C(CO)[C@@H](O)[C@H](O)[C@@H](O)CO
- N(pros)-phospho-L-histidyl-[protein]: GENERIC:9746; reactive part N(pros)-phospho-L-histidine residue (CHEBI:64837)
- L-sorbose 1-phosphate [L-sorbose 1-phosphate(2−)] (inside): CHEBI:137409; formula C6H11O9P, charge -2; SMILES O=C(COP(=O)([O-])[O-])[C@@H](O)[C@H](O)[C@@H](O)CO
- L-histidyl-[protein]: GENERIC:9745; reactive part L-histidine residue (CHEBI:29979)
Reaction SMILES (left to right): O=C(CO)[C@@H](O)[C@H](O)[C@@H](O)CO.*N[C@@H](CC1=CN=CN1P(=O)([O-])[O-])C(*)=O>>O=C(COP(=O)([O-])[O-])[C@@H](O)[C@H](O)[C@@H](O)CO.*N[C@@H](CC1=CNC=N1)C(*)=O
Status: approved, transport across a membrane, chemically balanced.

Enzymes curated in Swiss-Prot (2 proteins, 2 organisms):
- Klebsiella pneumoniae: sorB (P37081; curator inference; PMID:6361004)
- Lacticaseibacillus casei (Lactobacillus casei): sorB (Q9RGG4; curator inference; PMID:10613875)

Literature: PMID:10613875, PMID:6361004, PMID:7700234

Enzyme classification: EC 2.7.1.206, protein-N(pi)-phosphohistidine--L-sorbose phosphotransferase
Gene Ontology function: GO:0022871 protein-N(PI)-phosphohistidine-sorbose phosphotransferase system transporter activity
Cross-references: MetaCyc RXN-15172; KEGG R04076
Rhea entry RHEA:49296.
